Organism: Homo sapiens (Human)

Sub-pathway: CDP-diacylglycerol from sn-glycerol 3-phosphate
Step 1 of 3: Glycerol-3-phosphate acyltransferase 1, mitochondrial, gene GPAM, UniProt Q9HCL2, EC 2.3.1.15
  sn-glycerol 3-phosphate + an acyl-CoA => a 1-acyl-sn-glycero-3-phosphate + CoA [RHEA:15325] PMID:18238778, PMID:36522428
  (9Z,12Z)-octadecadienoyl-CoA + sn-glycerol 3-phosphate => 1-(9Z,12Z)-octadecadienoyl-sn-glycero-3-phosphate + CoA [RHEA:37203] PMID:18238778, PMID:36522428
  sn-glycerol 3-phosphate + (9Z)-octadecenoyl-CoA => 1-(9Z-octadecenoyl)-sn-glycero-3-phosphate + CoA [RHEA:37199] PMID:18238778, PMID:36522428
  sn-glycerol 3-phosphate + octadecanoyl-CoA => 1-octadecanoyl-sn-glycero-3-phosphate + CoA [RHEA:37195] PMID:18238778
  sn-glycerol 3-phosphate + hexadecanoyl-CoA => 1-hexadecanoyl-sn-glycero-3-phosphate + CoA [RHEA:35723] PMID:18238778
  dodecanoyl-CoA + sn-glycerol 3-phosphate => 1-dodecanoyl-sn-glycerol 3-phosphate + CoA [RHEA:35727] PMID:18238778
  1-acyl-sn-glycero-3-phospho-(1'-sn-glycerol) + an acyl-CoA => a 1,2-diacyl-sn-glycero-3-phospho-(1'-sn-glycerol) + CoA [RHEA:33203] PMID:19075029
  Location: Mitochondrion outer membrane; Peripheral membrane protein
  Function: Mitochondrial membrane protein that catalyzes the essential first step of biosynthesis of glycerolipids such as triglycerides, phosphatidic acids and lysophosphatidic acids (PubMed:18238778, PubMed:19075029, PubMed:36522428). Esterifies acyl-group from acyl-coenzyme A (acyl-CoA) to the sn-1 position of glycerol-3-phosphate, to produce lysophosphatidic acid (PubMed:18238778). Has a narrow hydrophobic binding cleft that selects for a linear acyl chain (PubMed:36522428). Catalytic activity is higher for substrates with a 16-carbon acyl chain (PubMed:36522428).
  Evidence for the pathway: experimental (PMID:18238778)
Step 1 of 3: Glycerol-3-phosphate acyltransferase 2, mitochondrial, gene GPAT2, UniProt Q6NUI2, EC 2.3.1.15, 2.3.1.51
  sn-glycerol 3-phosphate + an acyl-CoA => a 1-acyl-sn-glycero-3-phosphate + CoA [RHEA:15325]
  a 1-acyl-sn-glycero-3-phosphate + an acyl-CoA => a 1,2-diacyl-sn-glycero-3-phosphate + CoA [RHEA:19709]
  1-(9Z-octadecenoyl)-sn-glycero-3-phosphate + (9Z)-octadecenoyl-CoA => 1,2-di-(9Z-octadecenoyl)-sn-glycero-3-phosphate + CoA [RHEA:37131]
  1-(9Z-octadecenoyl)-sn-glycero-3-phosphate + (5Z,8Z,11Z,14Z)-eicosatetraenoyl-CoA => 1-(9Z)-octadecenoyl-2-(5Z,8Z,11Z,14Z)-eicosatetraenoyl-sn-glycero-3-phosphate + CoA [RHEA:37443]
  (5Z,8Z,11Z,14Z)-eicosatetraenoyl-CoA + sn-glycerol 3-phosphate => 1-(5Z,8Z,11Z,14Z-eicosatetraenoyl)-sn-glycero-3-phosphate + CoA [RHEA:37463]
  Regulation: Inhibited by N-ethylmaleimide (NEM).
  Location: Mitochondrion outer membrane; Multi-pass membrane protein
  Function: Transfers an acyl-group from acyl-ACP to the sn-1 position of glycerol-3-phosphate producing a lysophosphatidic acid (LPA), an essential step for the triacylglycerol (TAG) and glycerophospholipids. In vitro also transfers an acyl-group from acyl-ACP to the LPA producing a phosphatidic acid (PA). Prefers arachidonoyl-CoA as the acyl donor. Required for primary processing step during piRNA biosynthesis. Molecular mechanisms by which it promotes piRNA biosynthesis are unclear and do not involve its acyltransferase activity.
  Evidence for the pathway: by similarity
Step 1 of 3: Glycerol-3-phosphate acyltransferase 3, gene GPAT3, UniProt Q53EU6, EC 2.3.1.15, 2.3.1.51
  sn-glycerol 3-phosphate + an acyl-CoA => a 1-acyl-sn-glycero-3-phosphate + CoA [RHEA:15325] PMID:17170135
  a 1-acyl-sn-glycero-3-phosphate + an acyl-CoA => a 1,2-diacyl-sn-glycero-3-phosphate + CoA [RHEA:19709] PMID:19318427
  dodecanoyl-CoA + sn-glycerol 3-phosphate => 1-dodecanoyl-sn-glycerol 3-phosphate + CoA [RHEA:35727] PMID:17170135
  sn-glycerol 3-phosphate + hexadecanoyl-CoA => 1-hexadecanoyl-sn-glycero-3-phosphate + CoA [RHEA:35723] PMID:17170135
  sn-glycerol 3-phosphate + (9Z)-octadecenoyl-CoA => 1-(9Z-octadecenoyl)-sn-glycero-3-phosphate + CoA [RHEA:37199] PMID:17170135
  (9Z,12Z)-octadecadienoyl-CoA + sn-glycerol 3-phosphate => 1-(9Z,12Z)-octadecadienoyl-sn-glycero-3-phosphate + CoA [RHEA:37203] PMID:17170135
  1-tetradecanoyl-sn-glycerol 3-phosphate + (9Z)-octadecenoyl-CoA => 1-tetradecanoyl-2-(9Z)-octadecenoyl-sn-glycero-3-phosphate + CoA [RHEA:37187] PMID:19318427
  1-hexadecanoyl-sn-glycero-3-phosphate + (9Z)-octadecenoyl-CoA => 1-hexadecanoyl-2-(9Z-octadecenoyl)-sn-glycero-3-phosphate + CoA [RHEA:33187] PMID:19318427
  1-(9Z-octadecenoyl)-sn-glycero-3-phosphate + (9Z)-octadecenoyl-CoA => 1,2-di-(9Z-octadecenoyl)-sn-glycero-3-phosphate + CoA [RHEA:37131] PMID:19318427
  1-(6Z,9Z,12Z-octadecatrienoyl)-sn-glycero-3-phosphate + (9Z)-octadecenoyl-CoA => (6Z,9Z,12Z)-octadecatrienoyl-2-(9Z)-octadecenoyl-sn-glycero-3-phosphate + CoA [RHEA:37179] PMID:19318427
  1-(9Z,12Z,15Z)-octadecatrienoyl-sn-glycero-3-phosphate + (9Z)-octadecenoyl-CoA => 1-(9Z,12Z,15Z)-octadecatrienoyl-2-(9Z)-octadecenoyl-sn-glycero-3-phosphate + CoA [RHEA:37139] PMID:19318427
  1-(9Z-octadecenoyl)-sn-glycero-3-phosphate + tetradecanoyl-CoA => 1-(9Z)-octadecenoyl-2-tetradecanoyl-sn-glycero-3-phosphate + CoA [RHEA:37171] PMID:19318427
  1-(9Z-octadecenoyl)-sn-glycero-3-phosphate + hexadecanoyl-CoA => 1-(9Z)-octadecenoyl-2-hexadecanoyl-sn-glycero-3-phosphate + CoA [RHEA:37143] PMID:19318427
  1-(9Z-octadecenoyl)-sn-glycero-3-phosphate + octadecanoyl-CoA => 1-(9Z-octadecenoyl)-2-octadecanoyl-sn-glycero-3-phosphate + CoA [RHEA:37147] PMID:19318427
  1-(9Z-octadecenoyl)-sn-glycero-3-phosphate + (9Z,12Z)-octadecadienoyl-CoA => 1-(9Z)-octadecenoyl-2-(9Z,12Z)-octadecadienoyl-sn-glycero-3-phosphate + CoA [RHEA:37159] PMID:19318427
  1-(5Z,8Z,11Z,14Z-eicosatetraenoyl)-sn-glycero-3-phosphate + (9Z)-octadecenoyl-CoA => 1-(5Z,8Z,11Z,14Z)-eicosatetraenoyl-2-(9Z)-octadecenoyl-sn-glycero-3-phosphate + CoA [RHEA:37455] PMID:19318427
  Regulation: Inhibited by N-ethylmaleimide (NEM).
  Location: Endoplasmic reticulum membrane; Multi-pass membrane protein
Step 1 of 3: Glycerol-3-phosphate acyltransferase 4, gene GPAT4, UniProt Q86UL3, EC 2.3.1.15
  sn-glycerol 3-phosphate + an acyl-CoA => a 1-acyl-sn-glycero-3-phosphate + CoA [RHEA:15325] PMID:18238778
  dodecanoyl-CoA + sn-glycerol 3-phosphate => 1-dodecanoyl-sn-glycerol 3-phosphate + CoA [RHEA:35727] PMID:18238778
  sn-glycerol 3-phosphate + hexadecanoyl-CoA => 1-hexadecanoyl-sn-glycero-3-phosphate + CoA [RHEA:35723] PMID:18238778
  sn-glycerol 3-phosphate + octadecanoyl-CoA => 1-octadecanoyl-sn-glycero-3-phosphate + CoA [RHEA:37195] PMID:18238778
  sn-glycerol 3-phosphate + (9Z)-octadecenoyl-CoA => 1-(9Z-octadecenoyl)-sn-glycero-3-phosphate + CoA [RHEA:37199] PMID:18238778
  (9Z,12Z)-octadecadienoyl-CoA + sn-glycerol 3-phosphate => 1-(9Z,12Z)-octadecadienoyl-sn-glycero-3-phosphate + CoA [RHEA:37203] PMID:18238778
  Regulation: Inhibited by N-ethylmaleimide (NEM).
  Location: Endoplasmic reticulum membrane; Multi-pass membrane protein
  Function: Converts glycerol-3-phosphate to 1-acyl-sn-glycerol-3-phosphate (lysophosphatidic acid or LPA) by incorporating an acyl moiety at the sn-1 position of the glycerol backbone (PubMed:18238778). Active against both saturated and unsaturated long-chain fatty acyl-CoAs (PubMed:18238778). Protects cells against lipotoxicity (PubMed:30846318).
Step 2 of 3: 1-acyl-sn-glycerol-3-phosphate acyltransferase alpha, gene AGPAT1, UniProt Q99943, EC 2.3.1.51
  a 1-acyl-sn-glycero-3-phosphate + an acyl-CoA => a 1,2-diacyl-sn-glycero-3-phosphate + CoA [RHEA:19709] PMID:21873652, PMID:9461603
  1-(9Z-octadecenoyl)-sn-glycero-3-phosphate + (9Z)-octadecenoyl-CoA => 1,2-di-(9Z-octadecenoyl)-sn-glycero-3-phosphate + CoA [RHEA:37131] PMID:21873652, PMID:9461603
  1-(9Z-octadecenoyl)-sn-glycero-3-phosphate + hexadecanoyl-CoA => 1-(9Z)-octadecenoyl-2-hexadecanoyl-sn-glycero-3-phosphate + CoA [RHEA:37143] PMID:21873652, PMID:9461603
  heptadecanoyl-CoA + 1-(9Z-octadecenoyl)-sn-glycero-3-phosphate => 1-(9Z)-octadecenoyl-2-heptadecanoyl-sn-glycero-3-phosphate + CoA [RHEA:37155] PMID:21873652
  1-(9Z-octadecenoyl)-sn-glycero-3-phosphate + octadecanoyl-CoA => 1-(9Z-octadecenoyl)-2-octadecanoyl-sn-glycero-3-phosphate + CoA [RHEA:37147] PMID:21873652, PMID:9461603
  1-(9Z-octadecenoyl)-sn-glycero-3-phosphate + (9Z,12Z)-octadecadienoyl-CoA => 1-(9Z)-octadecenoyl-2-(9Z,12Z)-octadecadienoyl-sn-glycero-3-phosphate + CoA [RHEA:37159] PMID:21873652, PMID:9461603
  1-(9Z-octadecenoyl)-sn-glycero-3-phosphate + tetradecanoyl-CoA => 1-(9Z)-octadecenoyl-2-tetradecanoyl-sn-glycero-3-phosphate + CoA [RHEA:37171] PMID:21873652, PMID:9461603
  pentadecanoyl-CoA + 1-(9Z-octadecenoyl)-sn-glycero-3-phosphate => 1-(9Z)-octadecenoyl-2-pentadecanoyl-sn-glycero-3-phosphate + CoA [RHEA:37175] PMID:21873652
  1-hexadecanoyl-sn-glycero-3-phosphate + (9Z)-octadecenoyl-CoA => 1-hexadecanoyl-2-(9Z-octadecenoyl)-sn-glycero-3-phosphate + CoA [RHEA:33187] PMID:21873652
  1-(9Z,12Z,15Z)-octadecatrienoyl-sn-glycero-3-phosphate + (9Z)-octadecenoyl-CoA => 1-(9Z,12Z,15Z)-octadecatrienoyl-2-(9Z)-octadecenoyl-sn-glycero-3-phosphate + CoA [RHEA:37139] PMID:21873652
  1-(6Z,9Z,12Z-octadecatrienoyl)-sn-glycero-3-phosphate + (9Z)-octadecenoyl-CoA => (6Z,9Z,12Z)-octadecatrienoyl-2-(9Z)-octadecenoyl-sn-glycero-3-phosphate + CoA [RHEA:37179] PMID:21873652
  1-eicosanoyl-sn-glycero-3-phosphate + (9Z)-octadecenoyl-CoA => 1-eicosanoyl-2-(9Z)-octadecenoyl-sn-glycero-3-phosphate + CoA [RHEA:37183] PMID:21873652
  1-tetradecanoyl-sn-glycerol 3-phosphate + (9Z)-octadecenoyl-CoA => 1-tetradecanoyl-2-(9Z)-octadecenoyl-sn-glycero-3-phosphate + CoA [RHEA:37187] PMID:21873652
  1-(9Z-octadecenoyl)-sn-glycero-3-phosphate + (5Z,8Z,11Z,14Z)-eicosatetraenoyl-CoA => 1-(9Z)-octadecenoyl-2-(5Z,8Z,11Z,14Z)-eicosatetraenoyl-sn-glycero-3-phosphate + CoA [RHEA:37443] PMID:9461603
  1-(9Z-octadecenoyl)-sn-glycero-3-phosphate + dodecanoyl-CoA => 1-(9Z)-octadecenoyl-2-dodecanoyl-sn-glycero-3-phosphate + CoA [RHEA:37591] PMID:9461603
  (6Z)-octadecenoyl-CoA + 1-(9Z-octadecenoyl)-sn-glycero-3-phosphate => 1-(9Z)-octadecenoyl-2-(6Z)-octadecenoyl-sn-glycero-3-phosphate + CoA [RHEA:37607] PMID:21873652
  (11Z)-octadecenoyl-CoA + 1-(9Z-octadecenoyl)-sn-glycero-3-phosphate => 1-(9Z)-octadecenoyl-2-(11Z)-octadecenoyl-sn-glycero-3-phosphate + CoA [RHEA:37603] PMID:21873652
  (9Z)-hexadecenoyl-CoA + 1-(9Z-octadecenoyl)-sn-glycero-3-phosphate => 1-(9Z-octadecenoyl)-2-(9Z-hexadecenoyl)-sn-glycero-3-phosphate + CoA [RHEA:40195] PMID:9461603
  Location: Endoplasmic reticulum membrane; Multi-pass membrane protein
Step 2 of 3: 1-acyl-sn-glycerol-3-phosphate acyltransferase beta, gene AGPAT2, UniProt O15120, EC 2.3.1.51
  a 1-acyl-sn-glycero-3-phosphate + an acyl-CoA => a 1,2-diacyl-sn-glycero-3-phosphate + CoA [RHEA:19709] PMID:15629135, PMID:19075029, PMID:21873652, PMID:9242711
  1-(9Z-octadecenoyl)-sn-glycero-3-phosphate + (9Z)-octadecenoyl-CoA => 1,2-di-(9Z-octadecenoyl)-sn-glycero-3-phosphate + CoA [RHEA:37131] PMID:15629135, PMID:21873652
  1-(9Z-octadecenoyl)-sn-glycero-3-phosphate + hexadecanoyl-CoA => 1-(9Z)-octadecenoyl-2-hexadecanoyl-sn-glycero-3-phosphate + CoA [RHEA:37143] PMID:21873652
  heptadecanoyl-CoA + 1-(9Z-octadecenoyl)-sn-glycero-3-phosphate => 1-(9Z)-octadecenoyl-2-heptadecanoyl-sn-glycero-3-phosphate + CoA [RHEA:37155] PMID:21873652
  1-(9Z-octadecenoyl)-sn-glycero-3-phosphate + (9Z,12Z)-octadecadienoyl-CoA => 1-(9Z)-octadecenoyl-2-(9Z,12Z)-octadecadienoyl-sn-glycero-3-phosphate + CoA [RHEA:37159] PMID:21873652
  1-(9Z-octadecenoyl)-sn-glycero-3-phosphate + tetradecanoyl-CoA => 1-(9Z)-octadecenoyl-2-tetradecanoyl-sn-glycero-3-phosphate + CoA [RHEA:37171] PMID:21873652
  pentadecanoyl-CoA + 1-(9Z-octadecenoyl)-sn-glycero-3-phosphate => 1-(9Z)-octadecenoyl-2-pentadecanoyl-sn-glycero-3-phosphate + CoA [RHEA:37175] PMID:21873652
  1-hexadecanoyl-sn-glycero-3-phosphate + (9Z)-octadecenoyl-CoA => 1-hexadecanoyl-2-(9Z-octadecenoyl)-sn-glycero-3-phosphate + CoA [RHEA:33187] PMID:21873652
  1-tetradecanoyl-sn-glycerol 3-phosphate + (9Z)-octadecenoyl-CoA => 1-tetradecanoyl-2-(9Z)-octadecenoyl-sn-glycero-3-phosphate + CoA [RHEA:37187] PMID:21873652
  1-(9Z,12Z,15Z)-octadecatrienoyl-sn-glycero-3-phosphate + (9Z)-octadecenoyl-CoA => 1-(9Z,12Z,15Z)-octadecatrienoyl-2-(9Z)-octadecenoyl-sn-glycero-3-phosphate + CoA [RHEA:37139] PMID:21873652
  1-(6Z,9Z,12Z-octadecatrienoyl)-sn-glycero-3-phosphate + (9Z)-octadecenoyl-CoA => (6Z,9Z,12Z)-octadecatrienoyl-2-(9Z)-octadecenoyl-sn-glycero-3-phosphate + CoA [RHEA:37179] PMID:21873652
  1-eicosanoyl-sn-glycero-3-phosphate + (9Z)-octadecenoyl-CoA => 1-eicosanoyl-2-(9Z)-octadecenoyl-sn-glycero-3-phosphate + CoA [RHEA:37183] PMID:21873652
  1-hexadecanoyl-sn-glycero-3-phosphate + octadecanoyl-CoA => 1-hexadecanoyl-2-octadecanoyl-sn-glycero-3-phosphate + CoA [RHEA:35907] PMID:9242711
  1-hexadecanoyl-sn-glycero-3-phosphate + (5Z,8Z,11Z,14Z)-eicosatetraenoyl-CoA => 1-hexadecanoyl-2-(5Z,8Z,11Z,14Z-eicosatetraenoyl)-sn-glycero-3-phosphate + CoA [RHEA:35915] PMID:9242711
  1-hexadecanoyl-sn-glycero-3-phosphate + hexadecanoyl-CoA => 1,2-dihexadecanoyl-sn-glycero-3-phosphate + CoA [RHEA:35903] PMID:9242711
  1-hexadecanoyl-sn-glycero-3-phosphate + tetradecanoyl-CoA => 1-hexadecanoyl-2-tetradecanoyl-sn-glycero-3-phosphate + CoA [RHEA:35899] PMID:9242711
  (11Z)-octadecenoyl-CoA + 1-(9Z-octadecenoyl)-sn-glycero-3-phosphate => 1-(9Z)-octadecenoyl-2-(11Z)-octadecenoyl-sn-glycero-3-phosphate + CoA [RHEA:37603] PMID:21873652
  Location: Endoplasmic reticulum membrane; Multi-pass membrane protein
  Function: Converts 1-acyl-sn-glycerol-3-phosphate (lysophosphatidic acid or LPA) into 1,2-diacyl-sn-glycerol-3-phosphate (phosphatidic acid or PA) by incorporating an acyl moiety at the sn-2 position of the glycerol backbone.
Step 2 of 3: 1-acyl-sn-glycerol-3-phosphate acyltransferase gamma, gene AGPAT3, UniProt Q9NRZ7, EC 2.3.1.51
  a 1-acyl-sn-glycero-3-phosphate + an acyl-CoA => a 1,2-diacyl-sn-glycero-3-phosphate + CoA [RHEA:19709] PMID:21173190
  pentadecanoyl-CoA + 1-(9Z-octadecenoyl)-sn-glycero-3-phosphate => 1-(9Z)-octadecenoyl-2-pentadecanoyl-sn-glycero-3-phosphate + CoA [RHEA:37175] PMID:21173190
  heptadecanoyl-CoA + 1-(9Z-octadecenoyl)-sn-glycero-3-phosphate => 1-(9Z)-octadecenoyl-2-heptadecanoyl-sn-glycero-3-phosphate + CoA [RHEA:37155] PMID:21173190
  1-(9Z-octadecenoyl)-sn-glycero-3-phosphate + octadecanoyl-CoA => 1-(9Z-octadecenoyl)-2-octadecanoyl-sn-glycero-3-phosphate + CoA [RHEA:37147] PMID:21173190
  nonadecanoyl-CoA + 1-(9Z-octadecenoyl)-sn-glycero-3-phosphate => 1-(9Z)-octadecenoyl-2-nonadecanoyl-sn-glycero-3-phosphate + CoA [RHEA:37595] PMID:21173190
  1-(9Z-octadecenoyl)-sn-glycero-3-phosphate + (5Z,8Z,11Z,14Z)-eicosatetraenoyl-CoA => 1-(9Z)-octadecenoyl-2-(5Z,8Z,11Z,14Z)-eicosatetraenoyl-sn-glycero-3-phosphate + CoA [RHEA:37443] PMID:21173190
  1-(9Z-octadecenoyl)-sn-glycero-3-phosphate + (9Z)-octadecenoyl-CoA => 1,2-di-(9Z-octadecenoyl)-sn-glycero-3-phosphate + CoA [RHEA:37131] PMID:21173190
  1-(9Z-octadecenoyl)-sn-glycero-3-phosphate + (9Z,12Z)-octadecadienoyl-CoA => 1-(9Z)-octadecenoyl-2-(9Z,12Z)-octadecadienoyl-sn-glycero-3-phosphate + CoA [RHEA:37159] PMID:21173190
  1-(9Z-octadecenoyl)-sn-glycero-3-phosphocholine + (5Z,8Z,11Z,14Z)-eicosatetraenoyl-CoA => 1-(9Z)-octadecenoyl-2-(5Z,8Z,11Z,14Z)-icosatetraenoyl-sn-glycero-3-phosphocholine + CoA [RHEA:37395] PMID:21173190
  1-(9Z-octadecenoyl)-sn-glycero-3-phospho-(1D-myo-inositol) + (5Z,8Z,11Z,14Z)-eicosatetraenoyl-CoA => 1-(9Z-octadecenoyl)-2-(5Z,8Z,11Z,14Z-eicosatetraenoyl)-sn-glycero-3-phospho-1D-myo-inositol + CoA [RHEA:42216] PMID:21173190
  1-(9Z-octadecenoyl)-sn-glycero-3-phospho-L-serine + (5Z,8Z,11Z,14Z)-eicosatetraenoyl-CoA => 1-(9Z-octadecenoyl)-2-(5Z,8Z,11Z,14Z-eicosatetraenoyl)-sn-glycero-3-phospho-L-serine + CoA [RHEA:37379] PMID:21173190
  1-hexadecanoyl-sn-glycero-3-phosphate + (9Z)-octadecenoyl-CoA => 1-hexadecanoyl-2-(9Z-octadecenoyl)-sn-glycero-3-phosphate + CoA [RHEA:33187] PMID:21173190
  1-hexadecanoyl-sn-glycero-3-phosphate + (5Z,8Z,11Z,14Z)-eicosatetraenoyl-CoA => 1-hexadecanoyl-2-(5Z,8Z,11Z,14Z-eicosatetraenoyl)-sn-glycero-3-phosphate + CoA [RHEA:35915] PMID:21173190
  1-heptadecanoyl-sn-glycero-3-phosphate + (5Z,8Z,11Z,14Z)-eicosatetraenoyl-CoA => 1-heptadecanoyl-2-(5Z,8Z,11Z,14Z)-eicosatetraenoyl-sn-glycero-3-phosphate + CoA [RHEA:42220] PMID:21173190
  1-octadecanoyl-sn-glycero-3-phosphate + (9Z)-octadecenoyl-CoA => 1-octadecanoyl-2-(9Z-octadecenoyl)-sn-glycero-3-phosphate + CoA [RHEA:37163] PMID:21173190
  1-octadecanoyl-sn-glycero-3-phosphate + (5Z,8Z,11Z,14Z)-eicosatetraenoyl-CoA => 1-octadecanoyl-2-(5Z,8Z,11Z,14Z-eicosatetraenoyl)-sn-glycero-3-phosphate + CoA [RHEA:42588] PMID:21173190
  1-(9Z-octadecenoyl)-sn-glycero-3-phosphate + hexadecanoyl-CoA => 1-hexadecanoyl-2-(9Z-octadecenoyl)-sn-glycero-3-phosphate + CoA [RHEA:42592] PMID:21173190
  1-O-(9Z-octadecenyl)-sn-glycero-3-phosphate + (5Z,8Z,11Z,14Z)-eicosatetraenoyl-CoA => 1-O-(9Z-octadecenyl)-2-(5Z,8Z,11Z,14Z-eicosatetraenoyl)-sn-glycero-3-phosphate + CoA [RHEA:45404]
  a 1-acyl-sn-glycero-3-phospho-(1D-myo-inositol) + (5Z,8Z,11Z,14Z)-eicosatetraenoyl-CoA => a 1-acyl-2-(5Z,8Z,11Z,14Z-eicosatetraenoyl)-sn-glycero-3-phospho-(1D-myo-inositol) + CoA [RHEA:37015]
  Location: Endoplasmic reticulum membrane; Multi-pass membrane protein. Nucleus envelope
  Function: Converts 1-acyl-sn-glycerol-3-phosphate (lysophosphatidic acid or LPA) into 1,2-diacyl-sn-glycerol-3-phosphate (phosphatidic acid or PA) by incorporating an acyl moiety at the sn-2 position of the glycerol backbone (PubMed:21173190). Acts on LPA containing saturated or unsaturated fatty acids C16:0-C20:4 at the sn-1 position using C18:1, C20:4 or C18:2-CoA as the acyl donor (PubMed:21173190). Also acts on lysophosphatidylcholine, lysophosphatidylinositol and lysophosphatidylserine using C18:1 or C20:4-CoA (PubMed:21173190). Has a preference for arachidonoyl-CoA as a donor (By similarity). Also has a modest lysophosphatidylinositol acyltransferase (LPIAT) activity, converts lysophosphatidylinositol (LPI) into phosphatidylinositol (By similarity).
Step 2 of 3: 1-acyl-sn-glycerol-3-phosphate acyltransferase delta, gene AGPAT4, UniProt Q9NRZ5, EC 2.3.1.51
  a 1-acyl-sn-glycero-3-phosphate + an acyl-CoA => a 1,2-diacyl-sn-glycero-3-phosphate + CoA [RHEA:19709]
  (4Z,7Z,10Z,13Z,16Z,19Z)-docosahexaenoyl-CoA + 1-hexadecanoyl-sn-glycero-3-phosphate => 1-hexadecanoyl-2-(4Z,7Z,10Z,13Z,16Z,19Z-docosahexaenoyl)-sn-glycero-3-phosphate + CoA [RHEA:55300]
  1-octadecanoyl-sn-glycero-3-phosphate + (9Z,12Z)-octadecadienoyl-CoA => 1-octadecanoyl-2-(9Z,12Z-octadecadienoyl)-sn-glycero-3-phosphate + CoA [RHEA:55304]
  1-octadecanoyl-sn-glycero-3-phosphate + (4Z,7Z,10Z,13Z,16Z,19Z)-docosahexaenoyl-CoA => 1-octadecanoyl-2-(4Z,7Z,10Z,13Z,16Z,19Z-docosahexaenoyl)-sn-glycero-3-phosphate + CoA [RHEA:55308]
  (4Z,7Z,10Z,13Z,16Z,19Z)-docosahexaenoyl-CoA + 1-(9Z-octadecenoyl)-sn-glycero-3-phosphate => 1-(9Z-octadecenoyl)-2-(4Z,7Z,10Z,13Z,16Z,19Z-docosahexaenoyl)-sn-glycero-3-phosphate + CoA [RHEA:55312]
  Location: Endoplasmic reticulum membrane; Multi-pass membrane protein
  Function: Converts 1-acyl-sn-glycerol-3-phosphate (lysophosphatidic acid or LPA) into 1,2-diacyl-sn-glycerol-3-phosphate (phosphatidic acid or PA) by incorporating an acyl moiety at the sn-2 position of the glycerol backbone (By similarity). Exhibits high acyl-CoA specificity for polyunsaturated fatty acyl-CoA, especially docosahexaenoyl-CoA (22:6-CoA, DHA-CoA) (By similarity).
Step 2 of 3: 1-acyl-sn-glycerol-3-phosphate acyltransferase epsilon, gene AGPAT5, UniProt Q9NUQ2, EC 2.3.1.51
  a 1-acyl-sn-glycero-3-phosphate + an acyl-CoA => a 1,2-diacyl-sn-glycero-3-phosphate + CoA [RHEA:19709] PMID:21173190
  1-(9Z-octadecenoyl)-sn-glycero-3-phosphate + tetradecanoyl-CoA => 1-(9Z)-octadecenoyl-2-tetradecanoyl-sn-glycero-3-phosphate + CoA [RHEA:37171] PMID:21173190
  pentadecanoyl-CoA + 1-(9Z-octadecenoyl)-sn-glycero-3-phosphate => 1-(9Z)-octadecenoyl-2-pentadecanoyl-sn-glycero-3-phosphate + CoA [RHEA:37175] PMID:21173190
  1-(9Z-octadecenoyl)-sn-glycero-3-phosphate + octadecanoyl-CoA => 1-(9Z-octadecenoyl)-2-octadecanoyl-sn-glycero-3-phosphate + CoA [RHEA:37147] PMID:21173190
  nonadecanoyl-CoA + 1-(9Z-octadecenoyl)-sn-glycero-3-phosphate => 1-(9Z)-octadecenoyl-2-nonadecanoyl-sn-glycero-3-phosphate + CoA [RHEA:37595] PMID:21173190
  1-(9Z-octadecenoyl)-sn-glycero-3-phosphoethanolamine + (9Z)-octadecenoyl-CoA => 1,2-di-(9Z-octadecenoyl)-sn-glycero-3-phosphoethanolamine + CoA [RHEA:37499] PMID:21173190
  1-(9Z-octadecenoyl)-sn-glycero-3-phosphocholine + (9Z)-octadecenoyl-CoA => 1,2-di-(9Z-octadecenoyl)-sn-glycero-3-phosphocholine + CoA [RHEA:37387] PMID:21173190
  1-(9Z-octadecenoyl)-sn-glycero-3-phospho-(1D-myo-inositol) + (5Z,8Z,11Z,14Z)-eicosatetraenoyl-CoA => 1-(9Z-octadecenoyl)-2-(5Z,8Z,11Z,14Z-eicosatetraenoyl)-sn-glycero-3-phospho-1D-myo-inositol + CoA [RHEA:42216] PMID:21173190
  1-(9Z-octadecenoyl)-sn-glycero-3-phospho-L-serine + (9Z)-octadecenoyl-CoA => 1,2-di-(9Z)-octadecenoyl-sn-glycero-3-phospho-L-serine + CoA [RHEA:37407] PMID:21173190
  1-(9Z-octadecenoyl)-sn-glycero-3-phospho-L-serine + (5Z,8Z,11Z,14Z)-eicosatetraenoyl-CoA => 1-(9Z-octadecenoyl)-2-(5Z,8Z,11Z,14Z-eicosatetraenoyl)-sn-glycero-3-phospho-L-serine + CoA [RHEA:37379] PMID:21173190
  1-hexadecanoyl-sn-glycero-3-phosphate + (9Z)-octadecenoyl-CoA => 1-hexadecanoyl-2-(9Z-octadecenoyl)-sn-glycero-3-phosphate + CoA [RHEA:33187] PMID:21173190
  1-heptadecanoyl-sn-glycero-3-phosphate + (9Z)-octadecenoyl-CoA => 1-heptadecanoyl-2-(9Z)-octadecenoyl-sn-glycero-3-phosphate + CoA [RHEA:37151] PMID:21173190
  1-(5Z,8Z,11Z,14Z-eicosatetraenoyl)-sn-glycero-3-phosphate + (9Z)-octadecenoyl-CoA => 1-(5Z,8Z,11Z,14Z)-eicosatetraenoyl-2-(9Z)-octadecenoyl-sn-glycero-3-phosphate + CoA [RHEA:37455] PMID:21173190
  1-octadecanoyl-sn-glycero-3-phosphate + (9Z)-octadecenoyl-CoA => 1-octadecanoyl-2-(9Z-octadecenoyl)-sn-glycero-3-phosphate + CoA [RHEA:37163] PMID:21173190
  1-(9Z-octadecenoyl)-sn-glycero-3-phosphate + (5Z,8Z,11Z,14Z)-eicosatetraenoyl-CoA => 1-(9Z)-octadecenoyl-2-(5Z,8Z,11Z,14Z)-eicosatetraenoyl-sn-glycero-3-phosphate + CoA [RHEA:37443] PMID:21173190
  heptadecanoyl-CoA + 1-(9Z-octadecenoyl)-sn-glycero-3-phosphate => 1-(9Z)-octadecenoyl-2-heptadecanoyl-sn-glycero-3-phosphate + CoA [RHEA:37155] PMID:21173190
  1-(9Z-octadecenoyl)-sn-glycero-3-phosphocholine + (5Z,8Z,11Z,14Z)-eicosatetraenoyl-CoA => 1-(9Z)-octadecenoyl-2-(5Z,8Z,11Z,14Z)-icosatetraenoyl-sn-glycero-3-phosphocholine + CoA [RHEA:37395] PMID:21173190
  1-(9Z-octadecenoyl)-sn-glycero-3-phosphate + (9Z)-octadecenoyl-CoA => 1,2-di-(9Z-octadecenoyl)-sn-glycero-3-phosphate + CoA [RHEA:37131] PMID:21173190
  1-(9Z-octadecenoyl)-sn-glycero-3-phosphate + hexadecanoyl-CoA => 1-hexadecanoyl-2-(9Z-octadecenoyl)-sn-glycero-3-phosphate + CoA [RHEA:42592] PMID:21173190
  Location: Endoplasmic reticulum membrane; Multi-pass membrane protein. Nucleus envelope. Mitochondrion
  Function: Converts 1-acyl-sn-glycerol-3-phosphate (lysophosphatidic acid or LPA) into 1,2-diacyl-sn-glycerol-3-phosphate (phosphatidic acid or PA) by incorporating an acyl moiety at the sn-2 position of the glycerol backbone (PubMed:21173190). Acts on LPA containing saturated or unsaturated fatty acids C15:0-C20:4 at the sn-1 position using C18:1-CoA as the acyl donor (PubMed:21173190). Also acts on lysophosphatidylethanolamine using oleoyl-CoA, but not arachidonoyl-CoA, and lysophosphatidylinositol using arachidonoyl-CoA, but not oleoyl-CoA (PubMed:21173190). Activity toward lysophosphatidylglycerol not detectable (PubMed:21173190).
Step 2 of 3: Lysocardiolipin acyltransferase 1, gene LCLAT1, UniProt Q6UWP7, EC 2.3.1.-, 2.3.1.51
  a 1-acyl-sn-glycero-3-phosphate + an acyl-CoA => a 1,2-diacyl-sn-glycero-3-phosphate + CoA [RHEA:19709] PMID:16620771
  a 1-acyl-sn-glycero-3-phospho-(1D-myo-inositol) + an acyl-CoA => a 1,2-diacyl-sn-glycero-3-phospho-(1D-myo-inositol) + CoA [RHEA:33195] PMID:19075029
  1-acyl-sn-glycero-3-phospho-(1'-sn-glycerol) + an acyl-CoA => a 1,2-diacyl-sn-glycero-3-phospho-(1'-sn-glycerol) + CoA [RHEA:33203] PMID:19075029
  1-hexadecanoyl-sn-glycero-3-phosphate + (9Z)-octadecenoyl-CoA => 1-hexadecanoyl-2-(9Z-octadecenoyl)-sn-glycero-3-phosphate + CoA [RHEA:33187] PMID:16620771
  1-(9Z-octadecenoyl)-sn-glycero-3-phosphate + (9Z)-octadecenoyl-CoA => 1,2-di-(9Z-octadecenoyl)-sn-glycero-3-phosphate + CoA [RHEA:37131] PMID:16620771
  1-(9Z,12Z)-octadecadienoyl-sn-glycero-3-phosphate + (9Z)-octadecenoyl-CoA => 1-(9Z,12Z)-octadecadienoyl-2-(9Z)-octadecenoyl-sn-glycero-3-phosphate + CoA [RHEA:37135] PMID:16620771
  1-(9Z,12Z,15Z)-octadecatrienoyl-sn-glycero-3-phosphate + (9Z)-octadecenoyl-CoA => 1-(9Z,12Z,15Z)-octadecatrienoyl-2-(9Z)-octadecenoyl-sn-glycero-3-phosphate + CoA [RHEA:37139] PMID:16620771
  1-(9Z-octadecenoyl)-sn-glycero-3-phosphate + hexadecanoyl-CoA => 1-(9Z)-octadecenoyl-2-hexadecanoyl-sn-glycero-3-phosphate + CoA [RHEA:37143] PMID:16620771
  1-(9Z-octadecenoyl)-sn-glycero-3-phosphate + octadecanoyl-CoA => 1-(9Z-octadecenoyl)-2-octadecanoyl-sn-glycero-3-phosphate + CoA [RHEA:37147] PMID:16620771
  1-acyl-sn-glycero-3-phospho-(1'-sn-glycerol) + (9Z)-octadecenoyl-CoA => 1-acyl-2-(9Z-octadecenoyl)-sn-glycero-3-phospho-(1'-sn-glycerol) + CoA [RHEA:37619] PMID:19075029
  a 1-acyl-sn-glycero-3-phospho-(1D-myo-inositol) + (9Z)-octadecenoyl-CoA => a 1-acyl-2-(9Z-octadecenoyl)-sn-glycero-3-phospho-(1D-myo-inositol) + CoA [RHEA:37623] PMID:19075029
  1-hexadecanoyl-sn-glycero-3-phospho-(1D-myo-inositol) + hexadecanoyl-CoA => 1,2-dihexadecanoyl-sn-glycero-3-phospho-(1D-myo-inositol) + CoA [RHEA:35871] PMID:19075029
  1-hexadecanoyl-sn-glycero-3-phospho-(1D-myo-inositol) + octadecanoyl-CoA => 1-hexadecanoyl-2-octadecanoyl-sn-glycero-3-phospho-(1D-myo-inositol) + CoA [RHEA:35875] PMID:19075029
  1-hexadecanoyl-sn-glycero-3-phospho-(1D-myo-inositol) + (9Z)-octadecenoyl-CoA => 1-hexadecanoyl-2-(9Z-octadecenoyl)-sn-glycero-3-phospho-(1D-myo-inositol) + CoA [RHEA:35879] PMID:19075029
  1-hexadecanoyl-sn-glycero-3-phospho-(1D-myo-inositol) + (9Z,12Z)-octadecadienoyl-CoA => 1-hexadecanoyl-2-(9Z,12Z-octadecadienoyl)-sn-glycero-3-phospho-(1D-myo-inositol) + CoA [RHEA:35883] PMID:19075029
  1-hexadecanoyl-sn-glycero-3-phospho-(1D-myo-inositol) + (5Z,8Z,11Z,14Z)-eicosatetraenoyl-CoA => 1-hexadecanoyl-2-(5Z,8Z,11Z,14Z-eicosatetraenoyl)-sn-glycero-3-phospho-D-myo-inositol + CoA [RHEA:35867] PMID:19075029
  1-hexadecanoyl-sn-glycero-3-phospho-(1'-sn-glycerol) + hexadecanoyl-CoA => 1,2-dihexadecanoyl-sn-glycero-3-phospho-(1'-sn-glycerol) + CoA [RHEA:35851] PMID:19075029
  1-hexadecanoyl-sn-glycero-3-phospho-(1'-sn-glycerol) + octadecanoyl-CoA => 1-hexadecanoyl-2-octadecanoyl-sn-glycero-3-phospho-(1'-sn-glycerol) + CoA [RHEA:35887] PMID:19075029
  1-hexadecanoyl-sn-glycero-3-phospho-(1'-sn-glycerol) + (9Z)-octadecenoyl-CoA => 1-hexadecanoyl-2-(9Z-octadecenoyl)-sn-glycero-3-phospho-(1'-sn-glycerol) + CoA [RHEA:35891] PMID:19075029
  1-hexadecanoyl-sn-glycero-3-phospho-(1'-sn-glycerol) + (9Z,12Z)-octadecadienoyl-CoA => 1-hexadecanoyl-2-(9Z,12Z-octadecadienoyl)-sn-glycero-3-phospho-(1'-sn-glycerol) + CoA [RHEA:35895] PMID:19075029
  1-tetradecanoyl-sn-glycero-3-phospho-(1'-sn-glycerol) + (9Z)-octadecenoyl-CoA => 1-tetradecanoyl-2-(9Z-octadecenoyl)-sn-glycero-3-phospho-(1'-sn-glycerol) + CoA [RHEA:37643] PMID:19075029
  1-octadecanoyl-sn-glycero-3-phospho-(1'-sn-glycerol) + (9Z)-octadecenoyl-CoA => 1-octadecanoyl-2-(9Z-octadecenoyl)-sn-glycero-3-phospho-(1'-sn-glycerol) + CoA [RHEA:37647] PMID:19075029
  1-(9Z-octadecenoyl)-sn-glycero-3-phospho-(1'-sn-glycerol) + (9Z)-octadecenoyl-CoA => 1,2-di-(9Z-octadecenoyl)-sn-glycero-3-phospho-(1'-sn-glycerol) + CoA [RHEA:37651] PMID:19075029
  1-hexadecanoyl-sn-glycero-3-phospho-(1D-myo-inositol) + dodecanoyl-CoA => 1-hexadecanoyl-2-dodecanoyl-sn-glycero-3-phospho-(1D-myo-inositol) + CoA [RHEA:37639] PMID:19075029
  1',3'-bis-[1-acyl-sn-glycero-3-phospho]-glycerol + (9Z)-octadecenoyl-CoA => 1'-[1-acyl-2-(9Z)-octadecenoyl-sn-glycero-3-phospho],3'-[1-acyl,2-hydroxy-sn-glycero-3-phospho]-glycerol + CoA [RHEA:37615]
  1'-[1,2-diacyl-sn-glycero-3-phospho],3'-[1-acyl-sn-glycero-3-phospho]-glycerol + (9Z)-octadecenoyl-CoA => 1'-[1,2-diacyl-sn-glycero-3-phospho],3'-[1-acyl,2-(9Z)-octadecenoyl-sn-glycero-3-phospho]-glycerol + CoA [RHEA:37611]
  1'-[1,2-diacyl-sn-glycero-3-phospho],3'-[1-acyl-sn-glycero-3-phospho]-glycerol + (9Z,12Z)-octadecadienoyl-CoA => 1'-[1,2-diacyl-sn-glycero-3-phospho],3'-[1-acyl,2-(9Z,12Z)-octadecadienoyl-sn-glycero-3-phospho]-glycerol + CoA [RHEA:37675]
  1'-[1,2-diacyl-sn-glycero-3-phospho],3'-[1-acyl-sn-glycero-3-phospho]-glycerol + dodecanoyl-CoA => 1'-[1,2-diacyl-sn-glycero-3-phospho],3'-[1-acyl,2-dodecanoyl-sn-glycero-3-phospho]-glycerol + CoA [RHEA:37679]
  1',3'-bis-[1-acyl-sn-glycero-3-phospho]-glycerol + dodecanoyl-CoA => 1'-[1-acyl-2-dodecanoyl-sn-glycero-3-phospho],3'-[1-acyl,2-hydroxy-sn-glycero-3-phospho]-glycerol + CoA [RHEA:37683]
  a 1-acyl-sn-glycero-3-phosphate + (9Z)-octadecenoyl-CoA => a 1-acyl-2-(9Z-octadecenoyl)-sn-glycero-3-phosphate + CoA [RHEA:37427]
  1',3'-bis-[1-acyl-sn-glycero-3-phospho]-glycerol + (9Z,12Z)-octadecadienoyl-CoA => 1'-[1-acyl-2-(9Z,12Z)-octadecadienoyl-sn-glycero-3-phospho],3'-[1-acyl,2-hydroxy-sn-glycero-3-phospho]-glycerol + CoA [RHEA:37687]
  1',3'-bis-[1-acyl-sn-glycero-3-phospho]-glycerol + hexadecanoyl-CoA => 1'-[1-acyl-2-hexadecanoyl-sn-glycero-3-phospho],3'-[1-acyl,2-hydroxy-sn-glycero-3-phospho]-glycerol + CoA [RHEA:37691]
  1',3'-bis-[1-acyl-sn-glycero-3-phospho]-glycerol + octadecanoyl-CoA => 1'-[1-acyl-2-octadecanoyl-sn-glycero-3-phospho],3'-[1-acyl,2-hydroxy-sn-glycero-3-phospho]-glycerol + CoA [RHEA:37695]
  1'-[1,2-diacyl-sn-glycero-3-phospho],3'-[1-acyl-sn-glycero-3-phospho]-glycerol + octanoyl-CoA => 1'-[1,2-diacyl-sn-glycero-3-phospho],3'-[1-acyl,2-octanoyl-sn-glycero-3-phospho]-glycerol + CoA [RHEA:38623]
  1',3'-bis-[1-acyl-sn-glycero-3-phospho]-glycerol + octanoyl-CoA => 1'-[1-acyl-2-octanoyl-sn-glycero-3-phospho],3'-[1-acyl,2-hydroxy-sn-glycero-3-phospho]-glycerol + CoA [RHEA:38627]
  1'-[1,2-diacyl-sn-glycero-3-phospho],3'-[1-acyl-sn-glycero-3-phospho]-glycerol + hexadecanoyl-CoA => 1'-[1,2-diacyl-sn-glycero-3-phospho],3'-[1-acyl,2-hexadecanoyl-sn-glycero-3-phospho]-glycerol + CoA [RHEA:38631]
  1'-[1,2-diacyl-sn-glycero-3-phospho],3'-[1-acyl-sn-glycero-3-phospho]-glycerol + (5Z,8Z,11Z,14Z)-eicosatetraenoyl-CoA => 1'-[1,2-diacyl-sn-glycero-3-phospho],3'-[1-acyl,2-(5Z,8Z,11Z,14Z)-eicosatetraenoyl-sn-glycero-3-phospho]-glycerol + CoA [RHEA:38635]
  1',3'-bis-[1-acyl-sn-glycero-3-phospho]-glycerol + (5Z,8Z,11Z,14Z)-eicosatetraenoyl-CoA => 1'-[1-acyl-2-(5Z,8Z,11Z,14Z)-eicosatetraenoyl-sn-glycero-3-phospho],3'-[1-acyl,2-hydroxy-sn-glycero-3-phospho]-glycerol + CoA [RHEA:38639]
  a 1-acyl-sn-glycero-3-phospho-(1D-myo-inositol) + octadecanoyl-CoA => a 1-acyl-2-octadecanoyl-sn-glycero-3-phospho-(1D-myo-inositol) + CoA [RHEA:43960]
  a 2-acyl-sn-glycero-3-phospho-D-myo-inositol + octadecanoyl-CoA => 1-octadecanoyl-2-acyl-sn-glycero-3-phospho-1D-myo-inositol + CoA [RHEA:43964]
  Location: Endoplasmic reticulum membrane; Multi-pass membrane protein
Step 3 of 3: Phosphatidate cytidylyltransferase 1, gene CDS1, UniProt Q92903, EC 2.7.7.41
  a 1,2-diacyl-sn-glycero-3-phosphate + CTP + H(+) => a CDP-1,2-diacyl-sn-glycerol + diphosphate [RHEA:16229] PMID:9407135
  1-octadecanoyl-2-(5Z,8Z,11Z,14Z-eicosatetraenoyl)-sn-glycero-3-phosphate + CTP + H(+) => 1-octadecanoyl-2-(5Z,8Z,11Z,14Z-eicosatetraenoyl)-sn-glycero-3-cytidine-5'-diphosphate + diphosphate [RHEA:45648] PMID:25375833
  1-octadecanoyl-2-(9Z,12Z-octadecadienoyl)-sn-glycero-3-phosphate + CTP + H(+) => 1-octadecanoyl-2-(9Z,12Z-octadecadienoyl)-sn-glycero-3-cytidine-5'-diphosphate + diphosphate [RHEA:45660] PMID:25375833
  1-hexadecanoyl-2-(5Z,8Z,11Z,14Z-eicosatetraenoyl)-sn-glycero-3-phosphate + CTP + H(+) => 1-hexadecanoyl-2-(5Z,8Z,11Z,14Z-eicosatetraenoyl)-sn-glycero-3-cytidine-5'-diphosphate + diphosphate [RHEA:45652] PMID:25375833
  1,2-di-(5Z,8Z,11Z,14Z)-eicosatetraenoyl-sn-glycero-3-phosphate + CTP + H(+) => 1,2-di-(5Z,8Z,11Z,14Z-eicosatetraenoyl)-sn-glycero-3-cytidine-5'-diphosphate + diphosphate [RHEA:45656] PMID:25375833
  1-octadecanoyl-2-(9Z-octadecenoyl)-sn-glycero-3-phosphate + CTP + H(+) => 1-octadecanoyl-2-(9Z-octadecenoyl)-sn-glycero-3-cytidine-5'-diphosphate + diphosphate [RHEA:45664] PMID:25375833
  1-octadecanoyl-2-(4Z,7Z,10Z,13Z,16Z,19Z-docosahexaenoyl)-sn-glycero-3-phosphate + CTP + H(+) => 1-octadecanoyl-2-(4Z,7Z,10Z,13Z,16Z,19Z-docosahexaenoyl)-sn-glycero-3-cytidine-5'-diphosphate + diphosphate [RHEA:45668] PMID:25375833
  1,2-di-(9Z,12Z-octadecadienoyl)-sn-glycero-3-phosphate + CTP + H(+) => 1,2-di-(9Z,12Z-octadecadienoyl)-sn-glycero-3-cytidine-5'-diphosphate + diphosphate [RHEA:45672] PMID:25375833
  1,2-di-(9Z-octadecenoyl)-sn-glycero-3-phosphate + CTP + H(+) => 1,2-di-(9Z-octadecenoyl)-sn-glycero-3-cytidine-5'-diphosphate + diphosphate [RHEA:45676] PMID:25375833
  Cofactors: Mg(2+)
  Regulation: Inhibited by its anionic phospholipid end products, with phosphatidylinositol-(4,5)- bisphosphate showing the strongest inhibition.
  Location: Endoplasmic reticulum membrane; Multi-pass membrane protein
  Function: Catalyzes the conversion of phosphatidic acid (PA) to CDP-diacylglycerol (CDP-DAG), an essential intermediate in the synthesis of phosphatidylglycerol, cardiolipin and phosphatidylinositol (PubMed:25375833, PubMed:9407135). Exhibits almost no acyl chain preference for PA, showing no discrimination for the sn-1/sn-2 acyl chain composition of PAs (PubMed:25375833). Plays an important role in regulating the growth of lipid droplets which are storage organelles at the center of lipid and energy homeostasis (PubMed:26946540, PubMed:31548309). Positively regulates the differentiation and development of adipocytes (By similarity).
Step 3 of 3: Phosphatidate cytidylyltransferase 2, gene CDS2, UniProt O95674, EC 2.7.7.41
  a 1,2-diacyl-sn-glycero-3-phosphate + CTP + H(+) => a CDP-1,2-diacyl-sn-glycerol + diphosphate [RHEA:16229] PMID:25375833
  1-octadecanoyl-2-(5Z,8Z,11Z,14Z-eicosatetraenoyl)-sn-glycero-3-phosphate + CTP + H(+) => 1-octadecanoyl-2-(5Z,8Z,11Z,14Z-eicosatetraenoyl)-sn-glycero-3-cytidine-5'-diphosphate + diphosphate [RHEA:45648] PMID:25375833
  1-octadecanoyl-2-(9Z,12Z-octadecadienoyl)-sn-glycero-3-phosphate + CTP + H(+) => 1-octadecanoyl-2-(9Z,12Z-octadecadienoyl)-sn-glycero-3-cytidine-5'-diphosphate + diphosphate [RHEA:45660] PMID:25375833
  1-hexadecanoyl-2-(5Z,8Z,11Z,14Z-eicosatetraenoyl)-sn-glycero-3-phosphate + CTP + H(+) => 1-hexadecanoyl-2-(5Z,8Z,11Z,14Z-eicosatetraenoyl)-sn-glycero-3-cytidine-5'-diphosphate + diphosphate [RHEA:45652] PMID:25375833
  1,2-di-(5Z,8Z,11Z,14Z)-eicosatetraenoyl-sn-glycero-3-phosphate + CTP + H(+) => 1,2-di-(5Z,8Z,11Z,14Z-eicosatetraenoyl)-sn-glycero-3-cytidine-5'-diphosphate + diphosphate [RHEA:45656] PMID:25375833
  1-octadecanoyl-2-(9Z-octadecenoyl)-sn-glycero-3-phosphate + CTP + H(+) => 1-octadecanoyl-2-(9Z-octadecenoyl)-sn-glycero-3-cytidine-5'-diphosphate + diphosphate [RHEA:45664] PMID:25375833
  1-octadecanoyl-2-(4Z,7Z,10Z,13Z,16Z,19Z-docosahexaenoyl)-sn-glycero-3-phosphate + CTP + H(+) => 1-octadecanoyl-2-(4Z,7Z,10Z,13Z,16Z,19Z-docosahexaenoyl)-sn-glycero-3-cytidine-5'-diphosphate + diphosphate [RHEA:45668] PMID:25375833
  1,2-di-(9Z,12Z-octadecadienoyl)-sn-glycero-3-phosphate + CTP + H(+) => 1,2-di-(9Z,12Z-octadecadienoyl)-sn-glycero-3-cytidine-5'-diphosphate + diphosphate [RHEA:45672] PMID:25375833
  1,2-di-(9Z-octadecenoyl)-sn-glycero-3-phosphate + CTP + H(+) => 1,2-di-(9Z-octadecenoyl)-sn-glycero-3-cytidine-5'-diphosphate + diphosphate [RHEA:45676] PMID:25375833
  Regulation: Inhibited by its anionic phospholipid end products, with phosphatidylinositol-(4,5)- bisphosphate (PIP2) showing the strongest inhibition. Inhibition is also acyl chain specific, with 1-stearoyl-2-arachidonoyl-snphosphatidylinositol showing the strongest inhibition.
  Location: Endoplasmic reticulum membrane; Multi-pass membrane protein
Step 3 of 3: Phosphatidate cytidylyltransferase, mitochondrial, gene TAMM41, UniProt Q96BW9, EC 2.7.7.41
  a 1,2-diacyl-sn-glycero-3-phosphate + CTP + H(+) => a CDP-1,2-diacyl-sn-glycerol + diphosphate [RHEA:16229]
  Cofactors: Mg(2+)
  Location: Mitochondrion inner membrane; Peripheral membrane protein; Matrix side
  Function: Catalyzes the conversion of phosphatidic acid (PA) to CDP-diacylglycerol (CDP-DAG), an essential intermediate in the synthesis of phosphatidylglycerol, cardiolipin and phosphatidylinositol.
  Evidence for the pathway: by similarity

Pathway: CDP-diacylglycerol biosynthesis (phospholipid metabolism) in Homo sapiens (Human).
